Compound: Nivalenol
KEGG compound C06080

Properties
* Formula: C15H20O7
* Exact mass: 312.1209
* Mol weight: 312.31

Reactions
* Trichodiene <=> Nivalenol (R03740)

Pathways
* Sesquiterpenoid and triterpenoid biosynthesis (map00909)

Classification
* Natural toxins > Fungal toxins > Mycotoxins > Trichothecenes

Cross-references
* CAS: 23282-20-4
* PubChem: 8346
* ChEBI: 7599
* KNApSAcK: C00003167
* J-GLOBAL: J54.417E
